One subsystem of OptFlux repository model iCyp752, a genome-scale metabolic model of an organism that the file does not name: 2 reactions and 1 gene.
The model file names no subsystems; reactions are grouped by the subsystem or pathway that their identifiers have in BiGG, VMH, KEGG or MetaCyc, so a group may be only a fragment of its pathway.

reaction | equation | compartment | EC | gene rule | PMID
squalene mutase (cyclizing) | Supraene => Diploptene | cytosol | 5.4.99.17 | PCC8801_2842 | -
squalene mutase (cyclizing) | H2O + Supraene => 22-Hopanol | cytosol | 5.4.99.17 | PCC8801_2842 | -

Subsystem: Sesquiterpenoid and triterpenoid biosynthesis